Reaction class: C1y-C2y:O2x+*-*+S1a:C1y+C1z-C1y+C2y; C1z-C2y:O1a+O1a+*-*+*+S1a:C1y+C1y-C1y+C2y; O2x-O1c:C1y-*:P1b-P1b
KEGG reaction class RC02507 (atom-type changes at the reaction centre, the different atoms and the matched atoms)

Substrate-product pairs:
Molybdopterin / Precursor Z

Reactions:
Precursor Z + 2 Thiocarboxy-[sulfur-carrier protein] <=> Molybdopterin + 2 Sulfur-carrier protein (R09395)

Pathways:
Folate biosynthesis (rn00790)
Metabolic pathways (rn01100)
Biosynthesis of cofactors (rn01240)

Orthologs:
molybdopterin synthase catalytic subunit [EC:2.8.1.12] (K03635)
MoaE-MoaD fusion protein [EC:2.8.1.12] (K21142)
